Organism: Shewanella sp. (strain W3-18-1)

Sub-pathway: 1-deoxy-D-xylulose 5-phosphate from D-glyceraldehyde 3-phosphate and pyruvate
Step 1 of 1: 1-deoxy-D-xylulose-5-phosphate synthase, gene dxs (Sputw3181_2831), UniProt A1RLV3, EC 2.2.1.7
  D-glyceraldehyde 3-phosphate + pyruvate + H(+) = 1-deoxy-D-xylulose 5-phosphate + CO2 [RHEA:12605]
  Cofactors: Mg(2+), thiamine diphosphate
  Evidence for the pathway: by sequence model

Pathway: 1-deoxy-D-xylulose 5-phosphate biosynthesis (metabolic intermediate biosynthesis) in Shewanella sp. (strain W3-18-1).
